EC 1.14.19.1: stearoyl-CoA 9-desaturase (BRENDA) (part 1 of 17)
Reaction: stearoyl-CoA + 2 ferrocytochrome b5 + O2 + 2 H+ = oleoyl-CoA + 2 ferricytochrome b5 + 2 H2O
Class: Oxidoreductases > Acting on paired donors, with incorporation or reduction of molecular oxygen > With oxidation of a pair of donors resulting in the reduction of O2 to two molecules of water
Synonyms: ACOD4, acyl coenzyme A desaturase, acyl-CoA desaturase, delta-9 desaturase, DELTA9 desaturase, DELTA9 fatty acid desaturase, DELTA9 terminal desaturase, DELTA9-acyl CoA desaturase, DELTA9-desaturase, DELTA9-fatty-acid desaturase, DELTA9D, DesA3, desaturase 9, Dpu-DELTA9-KPSE, EC 1.14.99.5, eicosatrienoyl-CoA desaturase, FAD9, fatty acid 9-desaturase, fatty acid DELTA9-desaturase, fatty acid desaturase, fatty acyl CoA DELTA9-desaturase, fatty acyl DELTA9-desaturase, fatty acyl-CoA desaturase, hSCD1, hSCD5, long-chain fatty acid DELTA9-desaturase, membrane-bound stearoyl-CoA DELTA9 desaturase, NPVE desaturase, palmitoyl CoA desaturase, palmitoyl-CoA desaturase, SCD, SCD-1, SCD-2, SCD-3, SCD-4, SCD1, SCD2, SCD3, SCD4, SCD5, stearoyl CoA desaturase, stearoyl coenzyme A desaturase, stearoyl coenzyme-A desaturase 1, stearoyl-ACP DELTA9 desaturase, stearoyl-CoA (DELTA8) desaturase, stearoyl-CoA desaturase, stearoyl-CoA desaturase 1, stearoyl-CoA desaturase 2, stearoyl-CoA desaturase enzyme-1, stearoyl-CoA desaturase-1, stearoyl-CoA desaturase-2, stearoyl-CoA desaturase-3, stearoyl-CoA desaturase-4, stearoyl-CoA desaturase-5, stearoyl-CoA desaturase1, stearoyl-CoA desaturase2, stearoyl-coenzyme A desaturase, stearoyl-coenzyme A desaturase-1, stearyl coenzyme A desaturase, stearyl-CoA desaturase, TkSCD-1, TkSCD-2
KEGG pathways: Biosynthesis of unsaturated fatty acids
MetaCyc pathways: oleate biosynthesis II (animals and fungi); palmitoleate biosynthesis IV (fungi and animals); sorgoleone biosynthesis

Protein:
- Gallus gallus, Neurospora crassa, Rattus norvegicus, Sus scrofa, Cricetinae, Homo sapiens, Mortierella alpina, Mortierella alpina CBS 528.72 / ATCC 32222, Cyprinus carpio, Spinacia oleracea, Mus musculus, Arabidopsis sp., Bos taurus, Pseudoalteromonas sp., Pseudoalteromonas sp. MLY15, Ricinus communis, Trypanosoma brucei, Trypanosoma brucei Lister 427 [Joshi 1981, Baker 1971, Sreekrishna 1980, Scott 1979, Jeffcoat 1977b, Prasad 1979, Ghesquier 1983, Oshino 1966, Trueman 2000, Mziaut 2001, Choi 2001, MacKenzie 2002, Tiku 1996, Yang 1999, Miyazaki 2001, Kachroo 2001, Scaglia 2005a, Doran 2006, Hulver 2005, Riserus 2005, Voss 2005, Man 2006, Flowers 2006, Shingfield 2006, Dobrzyn 2006b]
- further papers [Dobrzyn 2005, Dobrzyn 2008a, Mar-Heyming 2008, Zhao 2007, Xin 2008, Stefan 2008, Christianson 2008, Yee 2008, Liu 2007, Melhus 2008, McNamara 2008, Peter 2008, Paton 2009, Soulard 2008, Dillon 2008, Macdonald 2009, Flowers 2009, Koltun 2009a, Koltun 2009b, Koltun 2009c, Uto 2009a, Uto 2009b, Li 2009a, Uto 2010, Petersson 2008]
- further papers [Chen 2008, Peter 2009, Kotronen 2009, Issandou 2009, Dobrzyn 2008b, Liu 2009, Taugbol 2008, Sampath 2009, Li 2009b, Velliquette 2009, Soyeurt 2008, Li 2009c, Zhou 2009, Lausada 2009, Reh 2008, Green 2011, Ramtohul 2010, Powell 2010, Isabel 2011, Igal 2010, Su 2010, Turyn 2010, Tremblay 2010, Stamatikos 2013, Alloatti 2011]
- further papers [Ramtohul 2011, Matter 2013, Yang 2013, Yang 2014, Nashed 2012, Yokoyama 2012, Sampath 2014, Nagi 1983]
- 129 SvEv wild-type and Sc1-/- mice; Mus musculus [Sampath 2007]
- ATCC 15174; Psychrobacter urativorans [Foot 1983, Russell 1978]
- ATCC 356; Mycolicibacterium phlei [Fulco 1964]
- Angus steer; Bos taurus [Archibeque 2005]
- C57BL/6J mice; Mus musculus, Mus musculus C57/BL6J [Gutierrez-Juarez 2006]
- C57Bl/B6 and 129S6/SvEvTac mice; Mus musculus [Biddinger 2005]
- Colworth-Wistar, male; Rattus norvegicus [Jeffcoat 1977a]
- L.; Cyprinus carpio, Cyprinus carpio L. [Trueman 2000, Macartney 1996]
- L., sunflower; Helianthus annuus [Griffiths 1998]
- Long-Evans; Rattus norvegicus, Rattus norvegicus Long-Evans [Strittmatter 1974, Strittmatter 1978]
- Sprague-Dawley, male; Rattus norvegicus [Oshino 1971, Jones 1981]
- Spraque-Dawley rats; Rattus norvegicus [Gutierrez-Juarez 2006]
- Wister, male; Rattus norvegicus [Fujiwara 1983]
- brown dwarf laying hen; Gallus gallus [Shang 2005]
- collected in a tidal pool near the King Sejong Station, King George Island, Antarctica; Tigriopus kingsejongensis [Jung 2016]
- cow; Bos taurus [McDonald 1973]
- embryo; Gallus gallus [Jeffcoat 1977b]
- enzyme inhibition by specific antisense oligonucleotide inhibitors, reduction of enzyme expression, reduction of fatty acid synthesis and secretion, increase in fatty acid oxidation; Mus musculus [Jiang 2005]
- f. sp. lycopersici; Fusarium oxysporum [Wilson 1978]
- gene rv3229c; Mycobacterium tuberculosis, Mycobacterium tuberculosis H37Rv [Chang 2008]
- grass carp, enzyme activity increases gradually in the first week of cold acclimation, increases dramatically afterward and the maintains a very high level. Change of enzyme activity parllels the change of DELTA9 desaturation in the animal; Ctenopharyngodon idella [Hsieh 2005]
- hen; Gallus gallus [Awad 2004a, Awad 2004b]
- higher enzymic acitivity in Jersey-sired cattle than in Limousin-sired cattle, positive relationship between adipose tissue beta-carotene and desaturation; Bos taurus [Siebert 2003]
- isoform ADS1, ADS2; Arabidopsis thaliana [Heilmann 2004]
- male Golden Syrian Hamsters; Mesocricetus auratus [Major 2008]
- male humans; Homo sapiens [Chong 2008, Paillard 2008]
- milk fish, enzyme activity increases significantly in the beginning of cold acclimation, peaks at day 4 and then decreases constantly. Change of enzyme activity parllels the change of DELTA9 desaturation in the animal; Chanos chanos [Hsieh 2005]
- ob/ob mice; Mus musculus [Biddinger 2006]
- short- and long-fed Angus and Wagyu steers with corn-based or hay-based diets; Bos taurus [Chung 2007]
- two isozymes; Spodoptera littoralis [Rodriguez 2004]
- white pruce; Picea glauca [Marillia 2002]
- B7SB75, B7SB76, B7SB77, B7SB78, B7SB79; Dendrolimus punctatus [Lienard 2010]
- cds2 (Q9PU86) (transient upregulation of isoform Cps2 during first days of cold acclimation, no substantial response of isoform activity to diet of saturated fatty acids); Cyprinus carpio [Polley 2003]
- desBl (A5CKE1); Bombus lucorum [Matouskova 2008]
- Le-FAD1 (Q76C19); Lentinula edodes [Sakai 2003]
- PF3D7_0511200 (Q8I0W9); Plasmodium falciparum [Gratraud 2009]

References:
[Fulco 1964] Fulco, A.J.; Bloch, K. Cofactor requirements for the formation of DELTA9-unsaturated fatty acids in Mycobacterium phlei (1964), J. Biol. Chem., 239, 993-997.
[Oshino 1971] Oshino, N.; Imai, Y.; Sato, R. A function of cytochrome b5 in fatty acid desaturation by rat liver microsomes (1971), J. Biochem., 69, 155-167.
[Strittmatter 1974] Strittmatter, P.; Spatz, L.; Corcoran, D.; Rogers, M.J.; Setlow, B.; Redline, R. Purification and properties of rat liver microsomal stearyl coenzyme A desaturase (1974), Proc. Natl. Acad. Sci. USA, 71, 4565-4569.
[Joshi 1981] Joshi, V.C.; Prasad, M.R.; Sreekrishna, K. Terminal enzyme of stearoyl-CoA desaturation from chicken liver (1981), Methods Enzymol., 71, 252-258.
[Jones 1981] Jones, D.P.; Gaylor, J.L. A non-substrate-binding protein that stimulates microsomal stearyl-CoA desaturase (1981), Methods Enzymol., 71, 258-263.
[Strittmatter 1978] Strittmatter, P.; Enoch, H.G. Purification of stearyl-CoA desaturase from liver (1978), Methods Enzymol., 52, 188-193.
[Fujiwara 1983] Fujiwara, Y.; Okayasu, T.; Ishibashi, T.; Imai, Y. Immunochemical evidence for the enzymatic difference of DELTA6-desaturase from DELTA9- and DELTA5-desaturase in rat liver microsomes (1983), Biochem. Biophys. Res. Commun., 110, 36-41.
[Foot 1983] Foot, M.; Jeffcoat, R.; Russell, N. Some properties, including the substrate in vivo, of the DELTA9-desaturase in Micrococcus cryophilus (1983), Biochem. J., 209, 345-353.
[Wilson 1978] Wilson, A.C.; Miller, R.W. Growth temperature-dependent stearoyl coenzyme A desaturase activity of Fusarium oxysporum microsomes (1978), Can. J. Biochem., 56, 1109-1114.
[Baker 1971] Baker, N.; Lynen, F. Factors involved in fatty acyl CoA desaturation by fungal microsomes. The relative roles of acyl CoA and phospholipids as substrates (1971), Eur. J. Biochem., 19, 200-210.
[Sreekrishna 1980] Sreekrishna, K.; Joshi, V.C. Inhibition of the microsomal stearoyl coenyme A desaturation by divalent copper and its chelates (1980), Biochim. Biophys. Acta, 619, 267-273.
[Scott 1979] Scott, W.; Foote, J.L. The inhibition of stearoyl-coenzyme A desaturase by phenyllactate and phenylpyruvate (1979), Biochim. Biophys. Acta, 573, 197-200.
[Jeffcoat 1977a] Jeffcoat, R.; Brawn, P.R.; Safford, R.; James, A.T. Properties of rat liver microsomal stearoyl-coenzyme A desaturase (1977), Biochem. J., 161, 431-437.
[Russell 1978] Russell, N.J. The positional specificity of a desaturase in the psychrophilic bacterium Micrococcus cryophilus (ATCC 15174) (1978), Biochim. Biophys. Acta, 531, 179-186.
[Jeffcoat 1977b] Jeffcoat, R. The physiological role and control of mammalian fatty acyl-coenzyme A desaturases (1977), Biochem. Soc. Trans., 5, 811-818.
[Prasad 1979] Prasad, M.R.; Joshi, V.C. Purification and properties of hen liver microsomal terminal enzyme involved in stearoyl coenzyme A desaturation and its quantitation in neonatal chicks (1979), J. Biol. Chem., 254, 6362-6369.
[Ghesquier 1983] Ghesquier, D.; Carreau, J.P.; Robert, J.C.; Abastado, M.; Cheret, A.M.; Lewin, M.J.M. Cytochrome b5-dependent DELTA9 desaturation of fatty acids in gastric microsomes (1983), Biochim. Biophys. Acta, 751, 349-354.
[McDonald 1973] McDonald, T.M.; Kinsella, J.E. Stearyl-CoA desaturase of bovine mammary microsomes (1973), Arch. Biochem. Biophys., 156, 223-231.
[Oshino 1966] Oshino, N.; Imai, Y.; Sato, R. Electron-transfer mechanism associated with fatty acid desaturation catalyzed by liver microsomes (1966), Biochim. Biophys. Acta, 128, 13-27.
[Trueman 2000] Trueman, R.J.; Tiku, P.E.; Caddick, M.X.; Cossins, A.R. Thermal thresholds of lipid restructuring and DELTA9-desaturase expression in the liver of carp (Cyprinus carpio L.) (2000), J. Exp. Biol., 203, 641-650.
[Griffiths 1998] Griffiths, G.; Griffiths, W.T.; Stobart, A.K. DELTA-9 desaturase activity in developing cotyledons of sunflower (Helianthus annuus. L) (1998), Phytochemistry, 48, 261-267.
[Mziaut 2001] Mziaut, H.; Korza, G.; Elkahloun, A.G.; Ozols, J. Induction of stearoyl CoA desaturase is associated with high-level induction of emerin RNA (2001), Biochem. Biophys. Res. Commun., 282, 910-915.
[Choi 2001] Choi, Y.; Park, Y.; Pariza, M.W.; Ntambi, J.M. Regulation of stearoyl-CoA desaturase activity by the trans-10,cis-12 isomer of conjugated linoleic acid in HepG2 cells (2001), Biochem. Biophys. Res. Commun., 284, 689-693.
[MacKenzie 2002] MacKenzie, D.A.; Carter, A.T.; Wongwathanarat, P.; Eagles, J.; Salt, J.; Archer, D.B. A third fatty acid DELTA9-desaturase from Mortierella alpina with a different substrate specificity to ole1p and ole2p (2002), Microbiology, 148, 1725-1735.
[Marillia 2002] Marillia, E.F.; Giblin, E.M.; Covello, P.S.; Taylor, D.C. A desaturase-like protein from white spruce is a DELTA9 desaturase (2002), FEBS Lett., 526, 49-52.
[Tiku 1996] Tiku, P.E.; Gracey, A.Y.; Macartney, A.I.; Beynon, R.J.; Cossins, A.R. Cold-induced expression of DELTA9-desaturase in carp by transcriptional and posttranslational mechanisms (1996), Science, 271, 815-818.
[Macartney 1996] Macartney, A.I.; Tiku, P.E.; Cossins, A.R. An isothermal induction of DELTA9-desaturase in cultured carp hepatocytes (1996), Biochim. Biophys. Acta, 1302, 207-216.
[Yang 1999] Yang, Y.S.; Broadwater, J.A.; Pulver, S.C.; Fox, B.G.; Solomon, E.I. Circular dichroism and magnetic circular dichroism studies of the reduced binuclear non-heme iron site of stearoyl-ACP DELTA9-desaturase: substrate binding and comparison to ribonucleotide reductase (1999), J. Am. Chem. Soc., 121, 2770-2783.
[Miyazaki 2001] Miyazaki, M.; Kim, H.J.; Man, W.C.; Ntambi, J.M. Oleoyl-CoA is the major de novo product of stearoyl-CoA desaturase 1 gene isoform and substrate for the biosynthesis of the Harderian gland 1-alkyl-2,3-diacylglycerol (2001), J. Biol. Chem., 276, 39455-39461.
[Kachroo 2001] Kachroo, P.; Shanklin, J.; Shah, J.; Whittle, E.J.; Klessig, D.F. A fatty acid desaturase modulates the activation of defense signaling pathways in plants (2001), Proc. Natl. Acad. Sci. USA, 98, 9448-9453.
[Polley 2003] Polley, S.D.; Tiku, P.E.; Trueman, R.T.; Caddick, M.X.; Morozov, I.Y.; Cossins, A.R. Differential expression of cold- and diet-specific genes encoding two carp liver DELTA9-acyl-CoA desaturase isoforms (2003), Am. J. Physiol., 284, R41-R50.
[Sakai 2003] Sakai, H.; Kajiwara, S. A stearoyl-CoA-specific Delta 9 fatty acid desaturase from the basidiomycete Lentinula edodes (2003), Biosci. Biotechnol. Biochem., 67, 2431-2437.
[Hsieh 2005] Hsieh, S.L.; Kuo, C.M. Stearoyl-CoA desaturase expression and fatty acid composition in milkfish (Chanos chanos) and grass carp (Ctenopharyngodon idella) during cold acclimation (2005), Comp. Biochem. Physiol. B, 141, 95-101.
[Rodriguez 2004] Rodriguez, S.; Hao, G.; Liu, W.; Pina, B.; Rooney, A.P.; Camps, F.; Roelofs, W.L.; Fabrias, G. Expression and evolution of DELTA9 and DELTA11 desaturase genes in the moth Spodoptera littoralis (2004), Insect Biochem. Mol. Biol., 34, 1315-1328.
[Awad 2004a] Awad, A.C.; Shin, H.S.; Romsos, D.R.; Gray, J.I. Direct desaturation of free myristic acid by hen liver microsomal DELTA9-desaturase without prior activation to myristoyl-CoA derivative (2004), J. Agric. Food Chem., 52, 3194-3201.
[Awad 2004b] Awad, A.C.; Shin, H.S.; Romsos, D.R.; Gray, J.I. Desaturation of myristoyl-CoA to myristoleoyl-CoA by hen liver microsomal DELTA9-desaturase (2004), J. Agric. Food Chem., 52, 4234-4239.
[Jiang 2005] Jiang, G.; Li, Z.; Liu, F.; Ellsworth, K.; Dallas-Yang, Q.; Wu, M.; Ronan, J.; Esau, C.; Murphy, C.; Szalkowski, D.; Bergeron, R.; Doebber, T.; Zhang, B.B. Prevention of obesity in mice by antisense oligonucleotide inhibitors of stearoyl-CoA desaturase-1 (2005), J. Clin. Invest., 115, 1030-1038.
[Siebert 2003] Siebert, B.D.; Pitchford, W.S.; Kruk, Z.A.; Kuchel, H.; Deland, M.P.; Bottema, C.D. Differences in DELTA9 desaturase activity between Jersey- and Limousin-sired cattle (2003), Lipids, 38, 539-543.
[Heilmann 2004] Heilmann, I.; Pidkowich, M.S.; Girke, T.; Shanklin, J. Switching desaturase enzyme specificity by alternate subcellular targeting (2004), Proc. Natl. Acad. Sci. USA, 101, 10266-10271.
[Scaglia 2005a] Scaglia, N.; Caviglia, J.M.; Igal, R.A. High stearoyl-CoA desaturase protein and activity levels in simian virus 40 transformed-human lung fibroblasts (2005), Biochim. Biophys. Acta, 1687, 141-151.
[Doran 2006] Doran, O.; Moule, S.K.; Teye, G.A.; Whittington, F.M.; Hallett, K.G.; Wood, J.D. A reduced protein diet induces stearoyl-CoA desaturase protein expression in pig muscle but not in subcutaneous adipose tissue: relationship with intramuscular lipid formation (2006), Br. J. Nutr., 95, 609-617.
[Hulver 2005] Hulver, M.W.; Berggren, J.R.; Carper, M.J.; Miyazaki, M.; Ntambi, J.M.; Hoffman, E.P.; Thyfault, J.P.; Stevens, R.; Dohm, G.L.; Houmard, J.A.; Muoio, D.M. Elevated stearoyl-CoA desaturase-1 expression in skeletal muscle contributes to abnormal fatty acid partitioning in obese humans (2005), Cell Metab., 2, 251-261.
[Biddinger 2005] Biddinger, S.B.; Almind, K.; Miyazaki, M.; Kokkotou, E.; Ntambi, J.M.; Kahn, C.R. Effects of diet and genetic background on sterol regulatory element-binding protein-1c, stearoyl-CoA desaturase 1, and the development of the metabolic syndrome (2005), Diabetes, 54, 1314-1323.
[Riserus 2005] Riserus, U.; Tan, G.D.; Fielding, B.A.; Neville, M.J.; Currie, J.; Savage, D.B.; Chatterjee, V.K.; Frayn, K.N.; ORahilly, S.; Karpe, F. Rosiglitazone increases indexes of stearoyl-CoA desaturase activity in humans: link to insulin sensitization and the role of dominant-negative mutation in peroxisome proliferator-activated receptor-gamma (2005), Diabetes, 54, 1379-1384.
[Biddinger 2006] Biddinger, S.B.; Miyazaki, M.; Boucher, J.; Ntambi, J.M.; Kahn, C.R. Leptin suppresses stearoyl-CoA desaturase 1 by mechanisms independent of insulin and sterol regulatory element-binding protein-1c (2006), Diabetes, 55, 2032-2041.
[Voss 2005] Voss, M.D.; Beha, A.; Tennagels, N.; Tschank, G.; Herling, A.W.; Quint, M.; Gerl, M.; Metz-Weidmann, C.; Haun, G.; Korn, M. Gene expression profiling in skeletal muscle of Zucker diabetic fatty rats: implications for a role of stearoyl-CoA desaturase 1 in insulin resistance (2005), Diabetologia, 48, 2622-2630.
[Archibeque 2005] Archibeque, S.L.; Lunt, D.K.; Gilbert, C.D.; Tume, R.K.; Smith, S.B. Fatty acid indices of stearoyl-CoA desaturase do not reflect actual stearoyl-CoA desaturase enzyme activities in adipose tissues of beef steers finished with corn-, flaxseed-, or sorghum-based diets (2005), J. Anim. Sci., 83, 1153-1166.
[Chung 2007] Chung, K.Y.; Lunt, D.K.; Kawachi, H.; Yano, H.; Smith, S.B. Lipogenesis and stearoyl-CoA desaturase gene expression and enzyme activity in adipose tissue of short- and long-fed Angus and Wagyu steers fed corn- or hay-based diets (2007), J. Anim. Sci., 85, 380-387.
[Man 2006] Man, W.C.; Miyazaki, M.; Chu, K.; Ntambi, J.M. Membrane topology of mouse stearoyl-CoA desaturase 1 (2006), J. Biol. Chem., 281, 1251-1260.
[Sampath 2007] Sampath, H.; Miyazaki, M.; Dobrzyn, A.; Ntambi, J.M. Stearoyl-CoA desaturase-1 mediates the pro-lipogenic effects of dietary saturated fat (2007), J. Biol. Chem., 282, 2483-2493.
[Flowers 2006] Flowers, M.T.; Miyazaki, M.; Liu, X.; Ntambi, J.M. Probing the role of stearoyl-CoA desaturase-1 in hepatic insulin resistance (2006), J. Clin. Invest., 116, 1478-1481.
[Gutierrez-Juarez 2006] Gutierrez-Juarez, R.; Pocai, A.; Mulas, C.; Ono, H.; Bhanot, S.; Monia, B.P.; Rossetti, L. Critical role of stearoyl-CoA desaturase-1 (SCD1) in the onset of diet-induced hepatic insulin resistance (2006), J. Clin. Invest., 116, 1686-1695.
[Shingfield 2006] Shingfield, K.J.; Toivonen, V.; Vanhatalo, A.; Huhtanen, P.; Griinari, J.M. Short communication: indigestible markers reduce the mammary DELTA9-desaturase index and alter the milk fatty acid composition in cows (2006), J. Dairy Sci., 89, 3006-3010.
[Dobrzyn 2006b] Dobrzyn, A.; Dobrzyn, P. Stearoyl-CoA desaturase - a new player in skeletal muscle metabolism regulation (2006), J. Physiol. Pharmacol., 57 Suppl 10, 31-42.
[Dobrzyn 2005] Dobrzyn, A.; Ntambi, J.M. Stearoyl-CoA desaturase as a new drug target for obesity treatment (2005), Obes. Rev., 6, 169-174.
[Shang 2005] Shang, X.G.; Wang, F.L.; Li, D.F.; Yin, J.D.; Li, X.J.; Yi, G.F. Effect of dietary conjugated linoleic acid on the fatty acid composition of egg yolk, plasma and liver as well as hepatic stearoyl-coenzyme A desaturase activity and gene expression in laying hens (2005), Poult. Sci., 84, 1886-1892.
[Chong 2008] Chong, M.F.; Hodson, L.; Bickerton, A.S.; Roberts, R.; Neville, M.; Karpe, F.; Frayn, K.N.; Fielding, B.A. Parallel activation of de novo lipogenesis and stearoyl-CoA desaturase activity after 3 d of high-carbohydrate feeding (2008), Am. J. Clin. Nutr., 87, 817-823.
[Dobrzyn 2008a] Dobrzyn, P.; Sampath, H.; Dobrzyn, A.; Miyazaki, M.; Ntambi, J.M. Loss of stearoyl-CoA desaturase 1 inhibits fatty acid oxidation and increases glucose utilization in the heart (2008), Am. J. Physiol. Endocrinol. Metab., 294, E357-E364.
[Mar-Heyming 2008] Mar-Heyming, R.; Miyazaki, M.; Weissglas-Volkov, D.; Kolaitis, N.A.; Sadaat, N.; Plaisier, C.; Pajukanta, P.; Cantor, R.M.; de Bruin, T.W.; Ntambi, J.M.; Lusis, A.J. Association of stearoyl-CoA desaturase 1 activity with familial combined hyperlipidemia (2008), Arterioscler. Thromb. Vasc. Biol., 28, 1193-1199.
[Zhao 2007] Zhao, H.; Serby, M.D.; Smith, H.T.; Cao, N.; Suhar, T.S.; Surowy, T.K.; Camp, H.S.; Collins, C.A.; Sham, H.L.; Liu, G. Discovery of 1-(4-phenoxypiperidin-1-yl)-2-arylaminoethanone stearoyl-CoA desaturase 1 inhibitors (2007), Bioorg. Med. Chem. Lett., 17, 3388-3391.
[Xin 2008] Xin, Z.; Zhao, H.; Serby, M.D.; Liu, B.; Liu, M.; Szczepankiewicz, B.G.; Nelson, L.T.; Smith, H.T.; Suhar, T.S.; Janis, R.S.; Cao, N.; Camp, H.S.; Collins, C.A.; Sham, H.L.; Surowy, T.K.; Liu, G. Discovery of piperidine-aryl urea-based stearoyl-CoA desaturase 1 inhibitors (2008), Bioorg. Med. Chem. Lett., 18, 4298-4302.
[Stefan 2008] Stefan, N.; Peter, A.; Cegan, A.; Staiger, H.; Machann, J.; Schick, F.; Claussen, C.D.; Fritsche, A.; Haering, H.U.; Schleicher, E. Low hepatic stearoyl-CoA desaturase 1 activity is associated with fatty liver and insulin resistance in obese humans (2008), Diabetologia, 51, 648-656.
[Chang 2008] Chang, Y.; Wesenberg, G.; Bingman, C.A.; Fox, B.G. In vivo inactivation of mycobacterial integral membrane stearoyl-CoA desaturase DesA3 by a C-terminal specific degradation process (2008), J. Bacteriol., 190, 6686-6696.
[Christianson 2008] Christianson, J.L.; Nicoloro, S.; Straubhaar, J.; Czech, M.P. Stearoyl-CoA desaturase 2 is required for peroxisome proliferator-activated receptor gamma expression and adipogenesis in cultured 3T3-L1 cells (2008), J. Biol. Chem., 283, 2906-2916.
[Major 2008] Major, C.A.; Ryan, K.; Bennett, A.J.; Lock, A.L.; Bauman, D.E.; Salter, A.M. Inhibition of stearoyl CoA desaturase activity induces hypercholesterolemia in the cholesterol-fed hamster (2008), J. Lipid Res., 49, 1456-1465.
[Yee 2008] Yee, J.K.; Mao, C.S.; Hummel, H.S.; Lim, S.; Sugano, S.; Rehan, V.K.; Xiao, G.; Lee, W.N. Compartmentalization of stearoyl-CoA desaturase enzyme-1 activity in HepG2 cells (2008), J. Lipid Res., 49, 2124-2134.
[Liu 2007] Liu, G.; Lynch, J.K.; Freeman, J.; Liu, B.; Xin, Z.; Zhao, H.; Serby, M.D.; Kym, P.R.; Suhar, T.S.; Smith, H.T.; Cao, N.; Yang, R.; Janis, R.S.; Krauser, J.A.; Cepa, S.P.; Beno, D.W.; Sham, H.L.; Collins, C.A.; Surowy, T.K.; Camp, H.S. Discovery of potent, selective, orally bioavailable stearoyl-CoA desaturase 1 inhibitors (2007), J. Med. Chem., 50, 3086-3100.
[Paillard 2008] Paillard, F.; Catheline, D.; Duff, F.L.; Bouriel, M.; Deugnier, Y.; Pouchard, M.; Daubert, J.C.; Legrand, P. Plasma palmitoleic acid, a product of stearoyl-coA desaturase activity, is an independent marker of triglyceridemia and abdominal adiposity (2008), Nutr. Metab. Cardiovasc. Dis., 18, 436-440.
[Melhus 2008] Melhus, H.; Riserus, U.; Warensjoe, E.; Wernroth, L.; Jensevik, K.; Berglund, L.; Vessby, B.; Michaelsson, K. A high activity index of stearoyl-CoA desaturase is associated with increased risk of fracture in men (2008), Osteoporos. Int., 19, 929-934.
[McNamara 2008] McNamara, R.K.; Liu, Y.; Jandacek, R.; Rider, T.; Tso, P. The aging human orbitofrontal cortex: decreasing polyunsaturated fatty acid composition and associated increases in lipogenic gene expression and stearoyl-CoA desaturase activity (2008), Prostaglandins Leukot. Essent. Fatty Acids, 78, 293-304.
[Peter 2008] Peter, A.; Weigert, C.; Staiger, H.; Rittig, K.; Cegan, A.; Lutz, P.; Machicao, F.; Haering, H.U.; Schleicher, E. Induction of stearoyl-CoA desaturase protects human arterial endothelial cells against lipotoxicity (2008), Am. J. Physiol. Endocrinol. Metab., 295, E339-E349.
[Paton 2009] Paton, C.M.; Ntambi, J.M. Biochemical and physiological function of stearoyl-CoA desaturase (2009), Am. J. Physiol. Endocrinol. Metab., 297, E28-E37.
[Soulard 2008] Soulard, P.; McLaughlin, M.; Stevens, J.; Connolly, B.; Coli, R.; Wang, L.; Moore, J.; Kuo, M.S.; LaMarr, W.A.; Ozbal, C.C.; Bhat, B.G. Development of a high-throughput screening assay for stearoyl-CoA desaturase using rat liver microsomes, deuterium labeled stearoyl-CoA and mass spectrometry (2008), Anal. Chim. Acta, 627, 105-111.
[Dillon 2008] Dillon, R.; Greig, M.J.; Bhat, B.G. Development of a novel LC/MS method to quantitate cellular stearoyl-CoA desaturase activity (2008), Anal. Chim. Acta, 627, 99-104.
[Macdonald 2009] Macdonald, M.L.; Bissada, N.; Vallance, B.A.; Hayden, M.R. Absence of stearoyl-CoA desaturase-1 does not promote DSS-induced acute colitis (2009), Biochim. Biophys. Acta, 1791, 1166-1172.
[Flowers 2009] Flowers, M.T.; Ntambi, J.M. Stearoyl-CoA desaturase and its relation to high-carbohydrate diets and obesity (2009), Biochim. Biophys. Acta, 1791, 85-91.
[Koltun 2009a] Koltun, D.O.; Parkhill, E.Q.; Vasilevich, N.I.; Glushkov, A.I.; Zilbershtein, T.M.; Ivanov, A.V.; Cole, A.G.; Henderson, I.; Zautke, N.A.; Brunn, S.A.; Mollova, N.; Leung, K.; Chisholm, J.W.; Zablocki, J. Novel, potent, selective, and metabolically stable stearoyl-CoA desaturase (SCD) inhibitors (2009), Bioorg. Med. Chem. Lett., 19, 2048-2052.
[Koltun 2009b] Koltun, D.O.; Vasilevich, N.I.; Parkhill, E.Q.; Glushkov, A.I.; Zilbershtein, T.M.; Mayboroda, E.I.; Boze, M.A.; Cole, A.G.; Henderson, I.; Zautke, N.A.; Brunn, S.A.; Chu, N.; Hao, J.; Mollova, N.; Leung, K.; Chisholm, J.W.; Zablocki, J. Orally bioavailable, liver-selective stearoyl-CoA desaturase (SCD) inhibitors (2009), Bioorg. Med. Chem. Lett., 19, 3050-3053.
[Koltun 2009c] Koltun, D.O.; Zilbershtein, T.M.; Migulin, V.A.; Vasilevich, N.I.; Parkhill, E.Q.; Glushkov, A.I.; McGregor, M.J.; Brunn, S.A.; Chu, N.; Hao, J.; Mollova, N.; Leung, K.; Chisholm, J.W.; Zablocki, J. Potent, orally bioavailable, liver-selective stearoyl-CoA desaturase (SCD) inhibitors (2009), Bioorg. Med. Chem. Lett., 19, 4070-4074.
[Uto 2009a] Uto, Y.; Ogata, T.; Harada, J.; Kiyotsuka, Y.; Ueno, Y.; Miyazawa, Y.; Kurata, H.; Deguchi, T.; Watanabe, N.; Takagi, T.; Wakimoto, S.; Okuyama, R.; Abe, M.; Kurikawa, N.; Kawamura, S.; Yamato, M.; Osumi, J. Novel and potent inhibitors of stearoyl-CoA desaturase-1. Part I: Discovery of 3-(2-hydroxyethoxy)-4-methoxy-N-[5-(3-trifluoromethylbenzyl)thiazol-2-yl]benzamide (2009), Bioorg. Med. Chem. Lett., 19, 4151-4158.
[Uto 2009b] Uto, Y.; Ogata, T.; Kiyotsuka, Y.; Miyazawa, Y.; Ueno, Y.; Kurata, H.; Deguchi, T.; Yamada, M.; Watanabe, N.; Takagi, T.; Wakimoto, S.; Okuyama, R.; Konishi, M.; Kurikawa, N.; Kono, K.; Osumi, J. Novel and potent inhibitors of stearoyl-CoA desaturase-1. Part II: Identification of 4-ethylamino-3-(2-hydroxyethoxy)-N-[5-(3-trifluoromethylbenzyl)thiazol-2-yl]benzamide and its biological evaluation (2009), Bioorg. Med. Chem. Lett., 19, 4159-4166.
[Li 2009a] Li, C.S.; Belair, L.; Guay, J.; Murgasva, R.; Sturkenboom, W.; Ramtohul, Y.K.; Zhang, L.; Huang, Z. Thiazole analog as stearoyl-CoA desaturase 1 inhibitor (2009), Bioorg. Med. Chem. Lett., 19, 5214-5217.
[Uto 2010] Uto, Y.; Ogata, T.; Kiyotsuka, Y.; Ueno, Y.; Miyazawa, Y.; Kurata, H.; Deguchi, T.; Watanabe, N.; Konishi, M.; Okuyama, R.; Kurikawa, N.; Takagi, T.; Wakimoto, S.; Ohsumi, J. Novel benzoylpiperidine-based stearoyl-CoA desaturase-1 inhibitors: Identification of 6-[4-(2-methylbenzoyl)piperidin-1-yl]pyridazine-3-carboxylic acid (2-hydroxy-2-pyridin-3-ylethyl)amide and its plasma triglyceride-lowering effects in Zucker fatty rats (2010), Bioorg. Med. Chem. Lett., 20, 341-345.
[Petersson 2008] Petersson, H.; Basu, S.; Cederholm, T.; Riserus, U. Serum fatty acid composition and indices of stearoyl-CoA desaturase activity are associated with systemic inflammation: Longitudinal analyses in middle-aged men (2008), Br. J. Nutr., 99, 1186-1189.
[Chen 2008] Chen, C.; Shah, Y.M.; Morimura, K.; Krausz, K.W.; Miyazaki, M.; Richardson, T.A.; Morgan, E.T.; Ntambi, J.M.; Idle, J.R.; Gonzalez, F.J. Metabolomics reveals that hepatic stearoyl-CoA desaturase 1 downregulation exacerbates inflammation and acute colitis (2008), Cell Metab., 7, 135-147.
[Matouskova 2008] Matouskova, P.; Luxova, A.; Matouskova, J.; Jiros, P.; Svatos, A.; Valterova, I.; Pichova, I. A DELTA9 desaturase from Bombus lucorum males: investigation of the biosynthetic pathway of marking pheromones (2008), ChemBioChem, 9, 2534-2541.
[Peter 2009] Peter, A.; Weigert, C.; Staiger, H.; Machicao, F.; Schick, F.; Machann, J.; Stefan, N.; Thamer, C.; Haering, H.U.; Schleicher, E. Individual stearoyl-CoA desaturase 1 expression modulates endoplasmic reticulum stress and inflammation in human myotubes and is associated with skeletal muscle lipid storage and insulin sensitivity in vivo (2009), Diabetes, 58, 1757-1765.
[Kotronen 2009] Kotronen, A.; Seppaenen-Laakso, T.; Westerbacka, J.; Kiviluoto, T.; Arola, J.; Ruskeepaeae, A.L.; Oresic, M.; Yki-Jaervinen, H. Hepatic stearoyl-CoA desaturase (SCD)-1 activity and diacylglycerol but not ceramide concentrations are increased in the nonalcoholic human fatty liver (2009), Diabetes, 58, 203-208.
[Issandou 2009] Issandou, M.; Bouillot, A.; Brusq, J.M.; Forest, M.C.; Grillot, D.; Guillard, R.; Martin, S.; Michiels, C.; Sulpice, T.; Daugan, A. Pharmacological inhibition of stearoyl-CoA desaturase 1 improves insulin sensitivity in insulin-resistant rat models (2009), Eur. J. Pharmacol., 618, 28-36.
[Dobrzyn 2008b] Dobrzyn, A.; Dobrzyn, P. Inhibition of stearoyI-CoA desaturase by cyclic amine derivatives (2008), Expert Opin. Ther. Pat., 18, 457-460.
[Liu 2009] Liu, G. Stearoyl-CoA desaturase inhibitors: update on patented compounds (2009), Expert Opin. Ther. Pat., 19, 1169-1191.
[Taugbol 2008] Taugbol, O.; Karlengen, I.J.; Bolstad, T.; Aastveit, A.H.; Harstad, O.M. Cobalt supplied per os reduces the mammary DELTA9-desaturase index of bovine milk (2008), J. Anim. Sci., 86, 3062-3068.
[Sampath 2009] Sampath, H.; Flowers, M.T.; Liu, X.; Paton, C.M.; Sullivan, R.; Chu, K.; Zhao, M.; Ntambi, J.M. Skin-specific deletion of stearoyl-CoA desaturase-1 alters skin lipid composition and protects mice from high fat diet-induced obesity (2009), J. Biol. Chem., 284, 19961-19973.
[Li 2009b] Li, Z.Z.; Berk, M.; McIntyre, T.M.; Feldstein, A.E. Hepatic lipid partitioning and liver damage in nonalcoholic fatty liver disease: role of stearoyl-CoA desaturase (2009), J. Biol. Chem., 284, 5637-5644.
[Velliquette 2009] Velliquette, R.; Gillies, P.; Kris-Etherton, P.; Green, J.; Zhao, G.; Vanden Heuvel, J. Regulation of human stearoyl-CoA desaturase by omega-3 and omega-6 fatty acids: Implications for the dietary management of elevated serum triglycerides (2009), J. Clin. Lipidol., 3, 281-288.
[Soyeurt 2008] Soyeurt, H.; Dehareng, F.; Mayeres, P.; Bertozzi, C.; Gengler, N. Variation of DELTA9-desaturase activity in dairy cattle (2008), J. Dairy Sci., 91, 3211-3224.
[Li 2009c] Li, Y.; Xu, X.; Dietrich, M.; Urlacher, V.; Schmid, R.; Ouyang, P.; He, B. Identification and functional expression of a DELTA9 fatty acid desaturase from the marine bacterium Pseudoalteromonas sp. MLY15 (2009), J. Mol. Catal. B, 56, 96-101.
[Zhou 2009] Zhou, Y.E.; Egeland, G.M.; Meltzer, S.J.; Kubow, S. The association of desaturase 9 and plasma fatty acid composition with insulin resistance-associated factors in female adolescents (2009), Metab. Clin. Exp., 58, 158-166.
[Gratraud 2009] Gratraud, P.; Huws, E.; Falkard, B.; Adjalley, S.; Fidock, D.A.; Berry, L.; Jacobs, W.R.; Baird, M.S.; Vial, H.; Kremer, L. Oleic acid biosynthesis in Plasmodium falciparum: Characterization of the stearoyl-CoA desaturase and investigation as a potential therapeutic target (2009), PLoS ONE, 4, e6889.
[Lausada 2009] Lausada, N.; de Gomez Dumm, I.N.; Raimondi, J.C.; de Alaniz, M.J. Effect of cyclosporine and sirolimus on fatty acid desaturase activities in cultured HEPG2 cells (2009), Transplant. Proc., 41, 1865-1870.
[Reh 2008] Reh, R.; Ozols, J.; Clement, B. Involvement of stearoyl-CoA desaturase in the reduction of amidoxime prodrugs (2008), Xenobiotica, 38, 1177-1190.
[Lienard 2010] Lienard, M.A.; Lassance, J.M.; Wang, H.L.; Zhao, C.H.; Piskur, J.; Johansson, T.; Loefstedt, C. Elucidation of the sex-pheromone biosynthesis producing 5,7-dodecadienes in Dendrolimus punctatus (Lepidoptera: Lasiocampidae) reveals DELTA 11- and DELTA 9-desaturases with unusual catalytic properties (2010), Insect Biochem. Mol. Biol., 40, 440-452.
[Green 2011] Green, C.; Olson, L. Modulation of palmitate-induced endoplasmic reticulum stress and apoptosis in pancreatic beta-cells by stearoyl-CoA desaturase and Elovl6 (2011), Am. J. Physiol. Endocrinol. Metab., 300, 640-649.
[Ramtohul 2010] Ramtohul, Y.K.; Black, C.; Chan, C.C.; Crane, S.; Guay, J.; Guiral, S.; Huang, Z.; Oballa, R.; Xu, L.J.; Zhang, L.; Li, C.S. SAR and optimization of thiazole analogs as potent stearoyl-CoA desaturase inhibitors (2010), Bioorg. Med. Chem. Lett., 20, 1593-1597.
[Powell 2010] Powell, D.A.; Ramtohul, Y.; Lebrun, M.E.; Oballa, R.; Bhat, S.; Falgueyret, J.P.; Guiral, S.; Huang, Z.; Skorey, K.; Tawa, P.; Zhang, L. 2-Aryl benzimidazoles: human SCD1-specific stearoyl coenzyme-A desaturase inhibitors (2010), Bioorg. Med. Chem. Lett., 20, 6366-6369.
[Isabel 2011] Isabel, E.; Powell, D.A.; Black, W.C.; Chan, C.C.; Crane, S.; Gordon, R.; Guay, J.; Guiral, S.; Huang, Z.; Robichaud, J.; Skorey, K.; Tawa, P.; Xu, L.; Zhang, L.; Oballa, R. Biological activity and preclinical efficacy of azetidinyl pyridazines as potent systemically-distributed stearoyl-CoA desaturase inhibitors (2011), Bioorg. Med. Chem. Lett., 21, 479-483.
[Igal 2010] Igal, R.A. Stearoyl-CoA desaturase-1: a novel key player in the mechanisms of cell proliferation, programmed cell death and transformation to cancer (2010), Carcinogenesis, 31, 1509-1515.
[Su 2010] Su, C.; Gullberg, H.; Simko, H.; Luthman, M.; Edlund, P.O.; Lundbaeck, T. A novel assay of cellular stearoyl-CoA desaturase activity of primary rat hepatocytes by HPLC (2010), J. Chromatogr. B, 878, 2427-2432.
[Turyn 2010] Turyn, J.; Stojek, M.; Swierczynski, J. Up-regulation of stearoyl-CoA desaturase 1 and elongase 6 genes expression in rat lipogenic tissues by chronic food restriction and chronic food restriction/refeeding (2010), Mol. Cell. Biochem., 345, 181-188.
[Tremblay 2010] Tremblay, A.E.; Tan, N.; Whittle, E.; Hodgson, D.J.; Dawson, B.; Buist, P.H.; Shanklin, J. Stereochemistry of 10-sulfoxidation catalyzed by a soluble Delta9 desaturase (2010), Org. Biomol. Chem., 8, 1322-1328.
[Stamatikos 2013] Stamatikos, A.D.; Paton, C.M. Role of stearoyl-CoA desaturase-1 in skeletal muscle function and metabolism (2013), Am. J. Physiol. Endocrinol. Metab., 305, E767-E775.
[Alloatti 2011] Alloatti, A.; Gupta, S.; Gualdron-Lopez, M.; Nguewa, P.A.; Altabe, S.G.; Deumer, G.; Wallemacq, P.; Michels, P.A.; Uttaro, A.D. Stearoyl-CoA desaturase is an essential enzyme for the parasitic protist Trypanosoma brucei (2011), Biochem. Biophys. Res. Commun., 412, 286-290.
[Ramtohul 2011] Ramtohul, Y.K.; Powell, D.; Leclerc, J.P.; Leger, S.; Oballa, R.; Black, C.; Isabel, E.; Li, C.S.; Crane, S.; Robichaud, J.; Guay, J.; Guiral, S.; Zhang, L.; Huang, Z. Bicyclic heteroaryl inhibitors of stearoyl-CoA desaturase: from systemic to liver-targeting inhibitors (2011), Bioorg. Med. Chem. Lett., 21, 5692-5696.
[Matter 2013] Matter, H.; Zoller, G.; Herling, A.W.; Sanchez-Arias, J.A.; Philippo, C.; Namane, C.; Kohlmann, M.; Pfenninger, A.; Voss, M.D. Benzimidazole-carboxamides as potent and bioavailable stearoyl-CoA desaturase (SCD1) inhibitors from ligand-based virtual screening and chemical optimization (2013), Bioorg. Med. Chem. Lett., 23, 1817-1822.
[Yang 2013] Yang, S.M.; Tang, Y.; Zhang, R.; Lu, H.; Kuo, G.H.; Gaul, M.D.; Li, Y.; Ho, G.; Conway, J.G.; Liang, Y.; Lenhard, J.M.; Demarest, K.T.; Murray, W.V. 4-Bicyclic heteroaryl-piperidine derivatives as potent, orally bioavailable stearoyl-CoA desaturase-1 (SCD1) inhibitors. Part 1: urea-based analogs (2013), Bioorg. Med. Chem. Lett., 23, 6773-6776.
[Yang 2014] Yang, S.M.; Tang, Y.; Rano, T.; Lu, H.; Kuo, G.H.; Gaul, M.D.; Li, Y.; Ho, G.; Lang, W.; Conway, J.G.; Liang, Y.; Lenhard, J.M.; Demarest, K.T.; Murray, W.V. 4-Bicyclic heteroaryl-piperidine derivatives as potent, orally bioavailable stearoyl-CoA desaturase-1 (SCD1) inhibitors: Part 2. Pyridazine-based analogs (2014), Bioorg. Med. Chem. Lett., 24, 1437-1441.
[Nashed 2012] Nashed, M.; Chisholm, J.W.; Igal, R.A. Stearoyl-CoA desaturase activity modulates the activation of epidermal growth factor receptor in human lung cancer cells (2012), Exp. Biol. Med. (Maywood), 237, 1007-1017.
[Yokoyama 2012] Yokoyama, S.; Hosoi, T.; Ozawa, K. Stearoyl-CoA desaturase 1 (SCD1) is a key factor mediating diabetes in MyD88-deficient mice (2012), Gene, 497, 340-343.
[Sampath 2014] Sampath, H.; Ntambi, J.M. The role of Stearoyl-CoA desaturase-1 in skin integrity and whole body energy balance (2014), J. Biol. Chem., 289, 2482-2488.
[Nagi 1983] Nagi, M.; Cook, L.; Prasad, M.R.; Cinti, D.L. Site of participation of cytochrome b5 in hepatic microsomal fatty acid chain elongation. Electron input in the first reduction step (1983), J. Biol. Chem., 258, 14823-14828.
[Jung 2016] Jung, W.; Kim, E.J.; Han, S.J.; Choi, H.G.; Kim, S. Characterization of stearoyl-CoA desaturases from a psychrophilic antarctic copepod, Tigriopus kingsejongensis (2016), Mar. Biotechnol., 18, 564-574 .